Relations of Homo sapiens FAM83F in Comparative Toxicogenomics Database, through Pathway Commons
This database curates links between chemicals and genes. Its gene-to-gene pairs are inferred by rule, often only because both genes are linked to the same chemical, so the cited papers may not show a direct effect.

FAM83F has its expression controlled by TNRC6B-DT [PMID 33656867].
FAM83F is affected by Aflatoxin B2 alpha [PMID 30157460]; CGP 52608 [PMID 28238834]; Lactic Acid [PMID 30851411]; Nicotine [PMID 23825647]; aflatoxin B1 [PMID 30157460]; atrazine [PMID 22378314]; benzo[a]pyrene [PMID 27901495, 30157460]; benzo[e]pyrene [PMID 30157460]; cylindrospermopsin [PMID 24921660]; lenalidomide [PMID 30067223]; methapyrilene [PMID 30157460]; pomalidomide [PMID 30067223]; triclosan [PMID 30510588]; valproic acid [PMID 23179753, 29154799, 35594946].
FAM83F is in a complex with RORA.